A drug

Properties:
  Formula: C23H23N7O5
  Exact mass: 477.1761
  Mol weight: 477.47

Efficacy:
  Antineoplastic, Antimetabolite

Diseases:
  Peripheral T-cell lymphoma

Targets:
  DHFR

Pathways of the targets:
  One carbon pool by folate (hsa00670)
  Folate biosynthesis (hsa00790)

Class:
  Antineoplastic
  DG02018  Antimetabolite
  DG01978  Folic acid analog
  DG01930  Dihydrofolate reductase inhibitor

Name of this drug: Pralatrexate (JAN/USAN/INN)
KEGG drug D05589
Also called: 10-Propargyl-10-deazaaminopterin; Folotyn (TN)

Classification:
  Anatomical Therapeutic Chemical (ATC) classification > L ANTINEOPLASTIC AND IMMUNOMODULATING AGENTS > L01 ANTINEOPLASTIC AGENTS > L01B ANTIMETABOLITES > L01BA Folic acid analogues > L01BA05 Pralatrexate
  USP drug classification > Antineoplastics > Antimetabolites > Pralatrexate
  Therapeutic category of drugs in Japan > 4  Agents affecting cellular function > 42  Antineoplastics > 422  Antimetabolites > 4229  Others
  Drug groups > Antineoplastic > DG02018  Antimetabolite > DG01978  Folic acid analog > DG01930  Dihydrofolate reductase inhibitor
  Drug classes > Antineoplastic > DG02018  Antimetabolite
  Target-based classification of drugs > Enzymes > Oxidoreductases (EC1) > Dihydrofolate reductase > DHFR
  New drug approvals in the USA [br08319.html] > New molecular entities and new therapeutic biological products
  New drug approvals in Japan [br08318.html] > Drugs with new active ingredients
  New drug approvals in the USA, Europe and Japan [br08328.html] > Approval dates by FDA, EMA and PMDA

Comment:
  Pralatrexate has high affinity for reduced folate carrier 1 (RFC-1)
  Treatment of malignancies
  Therapeutic category: 4229
  ATC code: L01BA05
  Product: D05589<JP/US>

Cross-references:
  CAS: 146464-95-1
  PubChem: 47207252
  ChEBI: 71223
  LigandBox: D05589
  NIKKAJI: J557.257F
